MNXR134498: reaction in the MetaNetX namespace

Reaction: 2,3-dihydroxybenzoyl-5'-AMP + L-seryl-5'-AMP = enterobactin
Not balanced or not checked.
EC numbers: 6.-.-.-

The same reaction in each source database:
- ModelSEED rxn03399: (2,3-Dihydroxybenzoyl)adenylate + (L-Seryl)adenylate = Enterobactin
